rno-miR-101a-3p
Rattus norvegicus, miRTarBase

Content: experimentally tested microRNA to target interactions; genes are those of the organism named

Repressed targets with strong evidence (3):
- Tyr (tyrosinase): Luciferase reporter assay, qRT-PCR, Western blot (site AAUAGCUAUAUCCAUGUACUGUA); PMID 22811578
- Ranbp9 (RAN binding protein 9): Luciferase reporter assay, qRT-PCR, Western blot (site AAUGUGUACUGUAAAACU, AAUGUGUAGAGUAAAACU); PMID 24592211
- Sox9 (SRY-box transcription factor 9): Luciferase reporter assay, qRT-PCR, Western blot (site UUUUAGUAUGUACUGUGUA); PMID 23227940
